Pathway: gluconeogenesis
Organism: Felis catus (Cat) (Felis silvestris catus)

Class: Carbohydrate biosynthesis

Member: Glucose-6-phosphatase catalytic subunit 1, gene G6PC1, UniProt Q19KA1, EC 3.1.3.9
  D-glucose 6-phosphate + H2O = D-glucose + phosphate [RHEA:16689]
  Location: Endoplasmic reticulum membrane; Multi-pass membrane protein
  Evidence for the pathway: by similarity
